MNXR109159: 3alpha,20alpha,21-trihydroxy-5beta-pregnane-11-one:NAD+ oxidoreductase

Reaction: NADH + H(+) + 3alpha,21-Dihydroxy-5beta-pregnane-11,20-dione = 3alpha,20alpha,21-Trihydroxy-5beta-pregnan-11-one + NAD(+)
Mass and charge balanced.
Compounds:
- NADH (MNXM10; chebi:57945), C21H27N7O14P2, charge -2, SMILES NC(=O)C1=CN([C@@H]2O[C@H](COP(=O)([O-])OP(=O)([O-])OC[C@H]3O[C@@H](N4C=NC5=C4N=CN=C5N)[C@H](O)[C@@H]3O)[C@@H](O)[C@H]2O)C=CC1
- H(+) (MNXM1; mnx:PROTON), H, charge 1, SMILES [H+]
- 3alpha,21-Dihydroxy-5beta-pregnane-11,20-dione (MNXM2612; keggC:C05478), C21H32O4, charge 0, SMILES C[C@]12CC[C@@H](O)C[C@H]1CC[C@H]1[C@@H]3CC[C@H](C(=O)CO)[C@@]3(C)CC(=O)[C@@H]12
- 3alpha,20alpha,21-Trihydroxy-5beta-pregnan-11-one (MNXM8130; keggC:C05483), C21H34O4, charge 0, SMILES C[C@]12CC[C@@H](O)C[C@H]1CC[C@H]1[C@@H]3CC[C@H]([C@@H](O)CO)[C@@]3(C)CC(=O)[C@@H]12
- NAD(+) (MNXM8; chebi:57540), C21H26N7O14P2, charge -1, SMILES NC(=O)C1=CC=C[N+]([C@@H]2O[C@H](COP(=O)([O-])OP(=O)([O-])OC[C@H]3O[C@@H](N4C=NC5=C4N=CN=C5N)[C@H](O)[C@@H]3O)[C@@H](O)[C@H]2O)=C1
EC numbers: 1.1.1.53 (3alpha(or 20beta)-hydroxysteroid dehydrogenase)

The same reaction in each source database:
- KEGG R04844 (3alpha,20alpha,21-trihydroxy-5beta-pregnane-11-one:NAD+ oxidoreductase): 3alpha,20alpha,21-Trihydroxy-5beta-pregnan-11-one + NAD+ <=> 3alpha,21-Dihydroxy-5beta-pregnane-11,20-dione + NADH + H+
- ModelSEED rxn03313 (3alpha,20alpha,21-Trihydroxy-5beta-pregnane-11-one:NAD+ oxidoreductase; 3alpha,20alpha,21-Trihydroxy-5beta-pregnane-11-one:NAD+; R04844): NAD + 3alpha,20alpha,21-Trihydroxy-5beta-pregnane-11-one = NADH + H+ + 5beta-Pregnane-3alpha,21-diol-11,20-dione
